Organism: Staphylococcaceae
Source: RegPrecise 3
Regulator type: RNA regulatory element
Genomes: Staphylococcus aureus subsp. aureus N315 (1 genes); Staphylococcus epidermidis ATCC 12228 (1 genes); Staphylococcus haemolyticus JCSC1435 (1 genes); Staphylococcus saprophyticus subsp. saprophyticus ATCC 15305 (1 genes); Staphylococcus carnosus subsp. carnosus TM300 (1 genes); Macrococcus caseolyticus JCSC5402 (1 genes); Staphylococcus capitis SK14 (1 genes)

Regulated gene orthologs, most conserved first:
- rplS (LSU ribosomal protein L19p): 7 of 7 genomes (SA1084, SE0916, SH1673, SSP1526, Sca_0866, MCCL_0824, STACA0001_0581)

Regulog: L19_leader - Staphylococcaceae
Biological process: Ribosome biogenesis
Regulator family: RF00556
